Organism: Homo sapiens
Source: CancerGeneCensus, chr band

Members (4):
1. HLF, MSI2, RAD51C, RNF43

Category: 17q22